MNXR132343: ceramidase

Reaction: (11Z)-eicosenoate + sphing-4-enine = Gondoylsphingosine + H2O
Not balanced or not checked.
Compounds:
- (11Z)-eicosenoate (MNXM1107952; chebi:32426), C20H37O2, charge -1, SMILES CCCCCCCC/C=C\CCCCCCCCCC(=O)[O-]
- sphing-4-enine (MNXM1364420; chebi:26743), C18H37NO2, charge 0, SMILES CCCCCCCCCCCCCC=C[C@@H](O)[C@@H](N)CO
- Gondoylsphingosine (MNXM167870; sabiorkM:29414)
- H2O (WATER; mnx:WATER), H2O, charge 0, SMILES [H]O[H]
EC numbers: 3.5.1.23 (ceramidase)

The same reaction in each source database:
- SABIO-RK 13801: H2O + Gondoylsphingosine = Sphingosine + Gondoic acid
